4-isopropylphenol
Caenorhabditis elegans, Comparative Toxicogenomics Database, MeSH C028690

Interactions in context:
- SSU-1 protein results in increased sulfation of 4-isopropylphenol (PMID 16567400)
